Caption: Biosynthesis pathway of diterpene lactones/monoterpenoids and heatmap analysis of their DEGs. (A) Predicting the biosynthetic pathway of diterpene lactones. (B) Heatmap of DEGs in the diterpene lactone pathway. (C) Prediction of the biosynthetic pathway of monoterpenoids and heatmap of monoterpenoid pathway DEGs. The solid arrows represent known steps, and the unknown steps are indicated by dashed arrows. The known enzyme names are shown in blue, and the unknown names are shown in red. HMGS, 3-hydroxy-3-methylglutaryl-1 CoA synthase; HMGR, 3-hydroxy-3-methylglutaryl CoA reductase; MK, mevalonate kinase; PMK, phosphomevalonate kinase; IDI, Ispentenyl diphosphate isomerase; FDPS, farnesyl diphosphate synthase; GPPS, geranylgeranyl diphosphate synthase; DXS, 1-deoxy-D-xylulose-5-phosphate synthase; CMK, 4-diphosphocytidyl-2-C-methyl-D-erythritol kinase; HDR, 4-hydroxy-3-methylbut-2-enyl diphosphate reductase; PK3, phytol kinase 3; TPS, terpenoid synthase
Paper: Integrated physiological and transcriptomic analysis uncovers the mechanism of moderate nitrogen application on promoting the growth and (-)-borneol accumulation of Blumea balsamifera
. Yuan Yuan, et al. Front Plant Sci. 2024;15(NA). PMC11825785, F6
Pathway figure: Biosynthesis pathway of diterpene lactones/monoterpenoids and heatmap analysis of their DEGs
